Organism: Escherichia coli K-12 MG1655
EC: 2.7.7.7
Location: Cytoplasmic
General function: Involved in DNA binding
Specific function: DNA polymerase III is a complex, multichain enzyme responsible for most of the replicative synthesis in bacteria. This DNA polymerase also exhibits 3' to 5' exonuclease activity

## Reactions
dATP + DNA <=> Pyrophosphate + DNA
dGTP + DNA <=> Pyrophosphate + DNA
dCTP + DNA <=> Pyrophosphate + DNA
Deoxynucleoside triphosphate + DNA <=> Pyrophosphate

## Metabolites
dATP; dCTP; dGTP; Pyrophosphate; Thymidine 5'-triphosphate

## Gene Ontology
Component: DNA polymerase complex; DNA polymerase III complex; macromolecular complex; protein complex
Function: 3'-5' exonuclease activity; binding; catalytic activity; DNA binding; DNA polymerase activity; DNA-directed DNA polymerase activity; exonuclease activity; hydrolase activity; hydrolase activity, acting on ester bonds; nuclease activity; nucleic acid binding; nucleotidyltransferase activity; transferase activity; transferase activity, transferring phosphorus-containing groups
Process: cellular macromolecule metabolic process; DNA metabolic process; DNA replication; macromolecule metabolic process; metabolic process

## References
PMID 9278503, PMID 8509334, PMID 8505303, PMID 9363942, PMID 16738553, PMID 1575709, PMID 8505304, PMID 8905232

Protein: DNA polymerase III subunit delta' (holB, b1099, UniProt P28631)